MNXR101826: Beta-N-acetylhexosaminidase, lysosomal

Reaction: 2 N-acetyl-D-glucosamine (MNXM1105935) + Keratan sulfate II (core 2-linked), degradation product 5 (MNXM6304) = Keratan sulfate II (core 4-linked), degradation product 4 (MNXM12006) + 2 H2O (WATER)
Not balanced or not checked.
Compounds:
- N-acetyl-D-glucosamine (MNXM1105935; chebi:506227), C8H15NO6, charge 0, SMILES CC(=O)N[C@H]1C(O)O[C@H](CO)[C@@H](O)[C@@H]1O
- Keratan sulfate II (core 2-linked), degradation product 5 (MNXM6304; biggM:ksii_core2_deg5)
- Keratan sulfate II (core 4-linked), degradation product 4 (MNXM12006; biggM:ksii_core4_deg4)
- H2O (WATER; mnx:WATER), H2O, charge 0, SMILES [H]O[H]

The same reaction in each source database:
- BiGG NACHEX26ly (Beta-N-acetylhexosaminidase, lysosomal): 2 N-Acetyl-D-glucosamine + Keratan sulfate II (core 2-linked), degradation product 5 = 2 H2O H2O + Keratan sulfate II (core 4-linked), degradation product 4
